ATP8B3 (Homo sapiens): relations recorded in Comparative Toxicogenomics Database
This database curates links between chemicals and genes. Its gene-to-gene pairs are inferred by rule, often only because both genes are linked to the same chemical, so the cited papers may not show a direct effect.

ATP8B3 has its expression controlled by ESR2; NOG [PMID 27188386]; TGFB1 [PMID 30165855].
ATP8B3 has its state changed by CXCL8 [PMID 25435355, 28238931]; HSPA1A [PMID 25435355, 31730894].
ATP8B3 is affected by 17beta-estradiol [PMID 20404318, 30165855]; 4,4'-sulfonyldiphenol [PMID 31601247]; CGP 52608 [PMID 28238834]; N(alpha)-methyl-L-tryptophan [PMID 31054353]; N-nitrosodiethylamine [PMID 21527772]; aflatoxin B1 [PMID 30157460]; aldehyde [PMID 25014914]; benzo[a]pyrene [PMID 25435355, 27901495]; benzo[a]pyrene diol epoxide I [PMID 26238291]; benzo[e]pyrene [PMID 30157460]; bis(2-ethylhexyl) phthalate [PMID 31163220]; bisphenol A [PMID 31601247]; butanal [PMID 26079696]; cisplatin [PMID 27594783]; dorsomorphin [PMID 27188386]; entinostat [PMID 26272509, 27188386]; fulvestrant [PMID 31601247]; hydrogen peroxide [PMID 20044591]; methapyrilene [PMID 30157460]; methotrexate [PMID 24449571]; panobinostat [PMID 26272509, 27188386]; paracetamol [PMID 29067470, 33387578]; pentanal [PMID 26079696]; perfluorooctanoic acid [PMID 37738295]; poly(ethylene glycol) [PMID 24888373].
ATP8B3 is affected by propanal [PMID 26079696]; silicon dioxide [PMID 25895662]; sunitinib [PMID 31533062]; thimerosal [PMID 27188386]; valproic acid [PMID 19101580, 23179753, 24383497, 24935251, 25979313, 26272509 and 3 more].
ATP8B3 is in a complex with RORA.